Relations of Homo sapiens MIR1260A in Comparative Toxicogenomics Database, through Pathway Commons

MIR1260A is affected by 17beta-hydroxy-5alpha-androstan-3-one [PMID 25846647]; Licochalcone B [PMID 33647349]; Radon [PMID 23294299]; benzo[a]pyrene [PMID 27901495]; chenodeoxycholic acid [PMID 27174168]; isoprene [PMID 31765140]; paracetamol [PMID 28545106]; sodium arsenite [PMID 27054085]; valproic acid [PMID 29154799].